MNXR116744: RXN-11157.c

Reaction: menaquinol-8 + Acceptor = menaquinone-8 + a reduced two electron carrier
Not balanced or not checked.
Compounds:
- menaquinol-8 (MNXM1368770; chebi:61684), C51H74O2, charge 0, SMILES CC(C)=CCC/C(C)=C/CC/C(C)=C/CC/C(C)=C/CC/C(C)=C/CC/C(C)=C/CC/C(C)=C/CC/C(C)=C/CC1=C(C)C(O)=C2C=CC=CC2=C1O
- Acceptor (MNXM8975; keggC:C00028)
- menaquinone-8 (MNXM1370054; chebi:44027), C51H72O2, charge 0, SMILES CC(C)=CCC/C(C)=C/CC/C(C)=C/CC/C(C)=C/CC/C(C)=C/CC/C(C)=C/CC/C(C)=C/CC/C(C)=C/CC1=C(C)C(=O)C2=C(C=CC=C2)C1=O
- a reduced two electron carrier (MNXM36; metacycM:Donor-H2), H4*, charge 0, SMILES [H][*]([H])([H])[H]

The same reaction in each source database:
- MetaCyc RXN-11157: menaquinol-8 + an oxidized electron carrier = menaquinone-8 + a reduced two electron carrier
- ModelSEED rxn21443 (RXN-11157.c): Menaquinol 8 + Acceptor = Menaquinone 8 + Donor-H2
